Pathway: thiamine diphosphate biosynthesis
Organism: Caulobacter vibrioides (strain ATCC 19089 / CIP 103742 / CB 15) (Caulobacter crescentus)

Class: Cofactor biosynthesis

Member: Phosphomethylpyrimidine synthase, gene thiC (CC_2029), UniProt Q9A6Q5, EC 4.1.99.17
  5-amino-1-(5-phospho-beta-D-ribosyl)imidazole + S-adenosyl-L-methionine = 4-amino-2-methyl-5-(phosphooxymethyl)pyrimidine + CO + 5'-deoxyadenosine + formate + L-methionine + 3 H(+) [RHEA:24840] PMID:18953358, PMID:20886485
  Cofactors: [4Fe-4S] cluster
Member: Thiazole synthase, gene thiG (CC_1880), UniProt Q9A746, EC 2.8.1.10
  [ThiS sulfur-carrier protein]-C-terminal-Gly-aminoethanethioate + 2-iminoacetate + 1-deoxy-D-xylulose 5-phosphate = [ThiS sulfur-carrier protein]-C-terminal Gly-Gly + 2-[(2R,5Z)-2-carboxy-4-methylthiazol-5(2H)-ylidene]ethyl phosphate + 2 H2O + H(+) [RHEA:26297]
  Location: Cytoplasm
  Function: Catalyzes the rearrangement of 1-deoxy-D-xylulose 5-phosphate (DXP) to produce the thiazole phosphate moiety of thiamine. Sulfur is provided by the thiocarboxylate moiety of the carrier protein ThiS. In vitro, sulfur can be provided by H(2)S.
  Evidence for the pathway: by sequence model

Sub-pathway: thiamine diphosphate from thiamine phosphate
Step 1 of 1: Thiamine-monophosphate kinase, gene thiL (CC_1361), UniProt Q9A8J2, EC 2.7.4.16
  thiamine phosphate + ATP = thiamine diphosphate + ADP [RHEA:15913]
  Evidence for the pathway: by sequence model
